Organism: Dictyostelium discoideum (Social amoeba)

Sub-pathway: GDP-L-fucose from GDP-alpha-D-mannose
Step 1 of 2: GDP-mannose 4,6 dehydratase, gene gmd, UniProt Q1ZXF7, EC 4.2.1.47
  GDP-alpha-D-mannose => GDP-4-dehydro-alpha-D-rhamnose + H2O [RHEA:23820] PMID:19614564
  Cofactors: NADP(+)
  Function: Participates in the synthesis of GDP-L-fucose, catalyzing the conversion of GDP-D-mannose to GDP-4-dehydro-6-deoxy-D-mannose (GDP-4-dehydro-alpha-D-rhamnose) which is further catalyzed by GDP-L-fucose synthase (ger) (PubMed:19614564). GDP-L-fucose is important for the synthesis of fucosylated N-glycans which are expressed on the cell surface (PubMed:19614564).
  Evidence for the pathway: experimental (PMID:19614564)
Step 2 of 2: GDP-L-fucose synthase, gene ger, UniProt Q55C77, EC 1.1.1.271
  GDP-4-dehydro-alpha-D-rhamnose + NADPH + H(+) => GDP-beta-L-fucose + NADP(+) [RHEA:18885] PMID:19614564
  Function: Catalyzes the two-step NADP-dependent conversion of GDP-4-dehydro-6-deoxy-D-mannose to GDP-fucose, involving an epimerase and a reductase reaction.
  Evidence for the pathway: curator inference (PMID:19614564)

Pathway: GDP-L-fucose biosynthesis via de novo pathway (nucleotide-sugar biosynthesis) in Dictyostelium discoideum (Social amoeba).
